Text mining of the figure suggests these Homo sapiens genes: MFAP1, C2, NFS1, S100A6, TXNIP, ACAT1, EMP1

Caption: Biosynthetic pathways for thiamine and GSH. (A) Our current understanding of thiamine biosynthesis in S. enterica. Enzymes for each of the reactions are indicated above the relevant arrows. Enzymes that have not been demonstrated but are predicted to function at certain steps in thiamine biosynthesis are in parentheses. The nitrogen and carbon atoms donated by tyrosine are boxed in the THZ structure. The position of ThiH with respect to ThiG, -F, and -S is based partially on work reported here. (B) The GSH biosynthetic pathway. Abbreviations: PRPP, phosphoribosylpyrophosphate; Gln, glutamine; AIR, 5-aminoimidazole ribotide; THZ-P, 4-methyl-5-β-hydroxyethyl-thiazole monophosphate; HMP-PP, 4-amino-5-hydroxymethyl-2-methylpyrimidine pyrophosphate; TMP, thiamine monophosphate; TPP, thiamine pyrophosphate.
Paper: Lesions in gshA (Encoding γ-l-Glutamyl-l-Cysteine Synthetase) Prevent Aerobic Synthesis of Thiamine in Salmonella enterica Serovar Typhimurium LT2. Jeffrey Gralnick, et al. J Bacteriol. 2000 Sep;182(18):5180-5187. PMC94667, F1
Pathway figure: Biosynthetic pathways for thiamine and GSH
